phenolic donor (Homo sapiens): relations recorded in HumanCyc
These relations were computed from reaction records, so a cited paper may support only one of the underlying steps.

phenolic donor is used to produce phenolic radical donor.
phenolic donor reacts with hydrogen peroxide.